Pathway: glycine biosynthesis
Organism: Kosmotoga olearia (strain ATCC BAA-1733 / DSM 21960 / TBF 19.5.1)

Class: Amino-acid biosynthesis

Sub-pathway: glycine from L-serine
Step 1 of 1: Serine hydroxymethyltransferase, gene glyA (Kole_1456), UniProt C5CEA8, EC 2.1.2.1
  (6R)-5,10-methylene-5,6,7,8-tetrahydrofolate + glycine + H2O = (6S)-5,6,7,8-tetrahydrofolate + L-serine [RHEA:15481]
  Cofactors: pyridoxal 5'-phosphate
  Location: Cytoplasm
  Evidence for the pathway: by sequence model
